# Metabolic pathways (part 19 of 40)
KEGG reference pathway map01100

C-1027 beta-amino acid moiety biosynthesis, tyrosine => 3-chloro-4,5-dihydroxy-beta-phenylalanyl-PCP (module M00827):
Step 1: Reaction R11366: L-Tyrosine <=> (S)-beta-Tyrosine [EC 5.4.3.6]. Catalysed by MIO-dependent L-tyrosine 2,3-aminomutase (sgcC4, mdpC4, K21181).
Step 2: (S)-beta-Tyrosine <=> (S)-beta-Tyrosyl-[pcp]. Reaction R11367: ATP + (S)-beta-Tyrosine + Peptidyl-carrier protein <=> AMP + Diphosphate + (S)-beta-Tyrosyl-[pcp] [EC 6.2.1.-]. Catalysed by (S)-beta-tyrosine adenylation enzyme (sgcC1, mdpC1, K21182).
Step 3: (S)-beta-Tyrosyl-[pcp] <=> (S)-3-Chloro-beta-tyrosyl-[pcp]. Reaction R11368: (S)-beta-Tyrosyl-[pcp] + FADH2 + Cl- + Oxygen + H+ <=> (S)-3-Chloro-beta-tyrosyl-[pcp] + FAD + 2 H2O [EC 1.14.19.-]. Catalysed by FAD-dependent halogenase (cepH, sgcC3, K16431); flavin reductase (sgcE6, mdpE6, K21185).
Step 4: (S)-3-Chloro-beta-tyrosyl-[pcp] <=> (S)-3-Chloro-4,5-dihydroxy-beta-phenylalanyl-[pcp]. Reaction R10731: (S)-3-Chloro-beta-tyrosyl-[pcp] + FADH2 + Oxygen <=> (S)-3-Chloro-4,5-dihydroxy-beta-phenylalanyl-[pcp] + FAD + H2O [EC 1.14.14.15]. Catalysed by two-component FAD-dependent monooxygenase (sgcC, mdpC, K21184).

Kedarcidin 2-hydroxynaphthoate moiety biosynthesis, malonyl-CoA => 3,6,8-trihydroxy-2-naphthoate => 3-hydroxy-7,8-dimethoxy-6-isopropoxy-2-naphthoyl-CoA (module M00831):
Step 1: 3,6,8-Trihydroxy-2-naphthoate <=> 3,6,7,8-Tetrahydroxy-2-naphthoate. Reaction R11387: 3,6,8-Trihydroxy-2-naphthoate + Reduced acceptor + Oxygen <=> 3,6,7,8-Tetrahydroxy-2-naphthoate + Acceptor + H2O [EC 1.14.-.-]. Catalysed by cytochrome P450 monooxygenase (kedN3, K21222).
Step 2: Reaction R11388: 3,6,7,8-Tetrahydroxy-2-naphthoate <=> 3-Hydroxy-6,7,8-trimethoxy-2-naphthoate [EC 2.1.1.-]. Catalysed by O-methyltransferase (kedN1, K21223).
Step 3: Reaction R11389: 3-Hydroxy-6,7,8-trimethoxy-2-naphthoate <=> 3-Hydroxy-7,8-dimethoxy-6-isopropoxy-2-naphthoate. Catalysed by radical SAM C-methyltransferase (kedN5, K21224).
Step 4: 3-Hydroxy-7,8-dimethoxy-6-isopropoxy-2-naphthoate <=> 3-Hydroxy-7,8-dimethoxy-6-isopropoxy-2-naphthoyl-CoA. Reaction R11390: 3-Hydroxy-7,8-dimethoxy-6-isopropoxy-2-naphthoate + CoA <=> 3-Hydroxy-7,8-dimethoxy-6-isopropoxy-2-naphthoyl-CoA. Catalysed by acyl-CoA synthetase (kedN2, K21225).

Pyrrolnitrin biosynthesis, tryptophan => pyrrolnitrin (module M00790):
Step 1: L-Tryptophan <=> 7-Chloro-L-tryptophan. Reaction R09570 (prnA), as in step 1 of module M00789.
Step 2: 7-Chloro-L-tryptophan <=> Monodechloroaminopyrrolnitrin. Reaction R11105: 7-Chloro-L-tryptophan + Oxygen <=> Monodechloroaminopyrrolnitrin + CO2 + 2 H2O. Catalysed by monodechloroaminopyrrolnitrin synthase (prnB, K19981).
Step 3: Monodechloroaminopyrrolnitrin <=> Aminopyrrolnitrin. Reaction R11106: Monodechloroaminopyrrolnitrin + FADH2 + Cl- + Oxygen + H+ <=> Aminopyrrolnitrin + FAD + 2 H2O [EC 1.14.19.-]. Catalysed by tetracycline 7-halogenase / FADH2 O2-dependent halogenase (ctcP, cts4, K14257).
Step 4: Aminopyrrolnitrin <=> Pyrrolnitrin. Reaction R11107: Aminopyrrolnitrin + 2 NADPH + 2 Oxygen + 2 H+ <=> Pyrrolnitrin + 2 NADP+ + 2 H2O [EC 1.14.13.-]. Catalysed by aminopyrrolnitrin oxygenase (prnD, K19982).

dTDP-D-desosamine biosynthesis (module M00797):
Step 1: dTDP-4-oxo-6-deoxy-D-glucose <=> dTDP-4-amino-4,6-dideoxy-D-glucose. Reaction R02773: dTDP-4-amino-4,6-dideoxy-D-glucose + 2-Oxoglutarate <=> dTDP-4-oxo-6-deoxy-D-glucose + L-Glutamate [EC 2.6.1.33]. Catalysed by dTDP-4-amino-4,6-dideoxy-D-glucose transaminase (desI, eryCIV, K13308); dTDP-4-amino-4,6-dideoxy-D-glucose transaminase (acbV, K20428); dTDP-4-amino-4,6-dideoxy-D-glucose transaminase (vioA, K20429); dTDP-4-amino-4,6-dideoxy-D-glucose/dTDP-4-amino-2,4-dideoxy-beta-L-xylose transaminase (calS13, atmS13, K21328).
Step 2: dTDP-4-amino-4,6-dideoxy-D-glucose <=> dTDP-3-oxo-4,6-dideoxy-D-glucose. Reaction R08583: dTDP-4-amino-4,6-dideoxy-D-glucose + S-Adenosyl-L-methionine + Reduced acceptor <=> dTDP-3-oxo-4,6-dideoxy-D-glucose + Ammonia + L-Methionine + 5'-Deoxyadenosine + Acceptor [EC 4.3.1.30]. Catalysed by dTDP-4-amino-4,6-dideoxy-D-glucose ammonia-lyase (desII, eryCV, K13309).
Step 3: dTDP-3-oxo-4,6-dideoxy-D-glucose <=> dTDP-3-amino-3,4,6-trideoxy-D-glucose. Reaction R06426: dTDP-3-oxo-4,6-dideoxy-D-glucose + L-Glutamate <=> dTDP-3-amino-3,4,6-trideoxy-D-glucose + 2-Oxoglutarate [EC 2.6.1.106]. Catalysed by dTDP-3-amino-3,4,6-trideoxy-alpha-D-glucose transaminase (desV, eryCI, K13310); dTDP-3-amino-2,3,6-trideoxy-4-keto-D-glucose/dTDP-3-amino-3,4,6-trideoxy-alpha-D-glucose/dTDP-2,6-dideoxy-D-kanosamine transaminase (evaB, megDII, K16436).
Step 4: dTDP-3-amino-3,4,6-trideoxy-D-glucose <=> dTDP-D-desosamine. Reaction R06427: dTDP-3-amino-3,4,6-trideoxy-D-glucose + 2 S-Adenosyl-L-methionine <=> dTDP-D-desosamine + 2 S-Adenosyl-L-homocysteine [EC 2.1.1.234]. Catalysed by dTDP-3-amino-3,4,6-trideoxy-alpha-D-glucopyranose N,N-dimethyltransferase (desVI, eryCVI, K13311); dTDP-3-amino-2,3,6-trideoxy-4-keto-D-glucose/dTDP-3-amino-3,4,6-trideoxy-alpha-D-glucopyranose N,N-dimethyltransferase (megDIII, K13326).

dTDP-L-olivose biosynthesis (module M00801):
Step 1: dTDP-4-oxo-6-deoxy-D-glucose <=> dTDP-3,4-dioxo-2,6-dideoxy-D-glucose. Reaction R05518 (evaA), as in step 1 of module M00798.
Step 2: dTDP-3,4-dioxo-2,6-dideoxy-D-glucose <=> dTDP-4-oxo-2,6-dideoxy-D-glucose. Reaction R05526 (spnN), as in step 2 of module M00802.
Step 3: Reaction R08597: dTDP-4-oxo-2,6-dideoxy-D-glucose <=> dTDP-4-oxo-2,6-dideoxy-L-mannose [EC 5.1.3.-]. Catalysed by dTDP-4-oxo-2,6-dideoxy-D-glucose 3,5-epimerase (oleL, K19858).
Step 4: dTDP-4-oxo-2,6-dideoxy-L-mannose <=> dTDP-L-olivose. Reaction R06434: dTDP-4-oxo-2,6-dideoxy-L-mannose + NADPH + H+ <=> dTDP-L-olivose + NADP+. Catalysed by 4-ketoreductase (oleU, K13319).

dTDP-D-angolosamine biosynthesis (module M00803):
Step 1: dTDP-4-oxo-6-deoxy-D-glucose <=> dTDP-3,4-dioxo-2,6-dideoxy-D-glucose. Reaction R05518 (evaA), as in step 1 of module M00798.
Step 2: Reaction R08927: dTDP-3,4-dioxo-2,6-dideoxy-D-glucose <=> dTDP-3-oxo-2,6-dideoxy-D-glucose. Catalysed by dTDP-4-keto-6-deoxyhexose reductase (ang14, K19859).
Step 3: Reaction R08928: dTDP-3-oxo-2,6-dideoxy-D-glucose <=> dTDP-2,6-dideoxy-D-kanosamine. Catalysed by dTDP-3-amino-2,3,6-trideoxy-4-keto-D-glucose/dTDP-3-amino-3,4,6-trideoxy-alpha-D-glucose/dTDP-2,6-dideoxy-D-kanosamine transaminase (evaB, megDII, K16436).
Step 4: Reaction R08929: dTDP-2,6-dideoxy-D-kanosamine <=> dTDP-D-angolosamine. Catalysed by N,N-dimethyltransferase (angMI, K13332).

dTDP-L-Rha biosynthesis, Glc-1P => dTDP-L-Rha (module M00793):
Step 1: D-Glucose 1-phosphate <=> dTDP-glucose. Reaction R02328 (rfbA, UDP-N-acetylglucosamine diphosphorylase / glucose-1-phosphate thymidylyltransferase / UDP-N-acetylgalactosamine diphosphorylase / glucosamine-1-phosphate N-acetyltransferase / galactosamine-1-phosphate N-acetyltransferase), as in step 1 of module M01023.
Step 2: dTDP-glucose <=> dTDP-4-oxo-6-deoxy-D-glucose. Reaction R06513 (rfbB), as in step 2 of module M01023.
Step 3: Reaction R06514: dTDP-4-oxo-6-deoxy-D-glucose <=> dTDP-4-dehydro-beta-L-rhamnose [EC 5.1.3.13]. Catalysed by dTDP-4-dehydrorhamnose 3,5-epimerase (rfbC, rmlC, K01790); dTDP-4-dehydrorhamnose 3,5-epimerase/reductase (rfbCD, rmlCD, K23987).
Step 4: dTDP-4-dehydro-beta-L-rhamnose <=> dTDP-L-rhamnose. Reaction R02777: dTDP-L-rhamnose + NADP+ <=> dTDP-4-dehydro-beta-L-rhamnose + NADPH + H+ [EC 1.1.1.133]. Catalysed by dTDP-4-dehydrorhamnose reductase (rfbD, rmlD, K00067); dTDP-4-dehydrorhamnose 3,5-epimerase/reductase (rfbCD, rmlCD, K23987).

Coenzyme F430 biosynthesis, sirohydrochlorin => coenzyme F430 (module M00836):
Step 1: Sirohydrochlorin <=> Nickel-sirohydrochlorin. Reaction R11626: Sirohydrochlorin + Nickel(2+) <=> Nickel-sirohydrochlorin + 2 H+ [EC 4.99.1.11]. Catalysed by sirohydrochlorin cobalto/nickelchelatase (cfbA, K22011).
Step 2: Nickel-sirohydrochlorin <=> Nickel-sirohydrochlorin a,c-diamide. Reaction R11627: Nickel-sirohydrochlorin + 2 ATP + 2 L-Glutamine + 2 H2O <=> Nickel-sirohydrochlorin a,c-diamide + 2 ADP + 2 L-Glutamate + 2 Orthophosphate [EC 6.3.5.12]. Catalysed by Ni-sirohydrochlorin a,c-diamide synthase (cfbB, K22012).
Step 3: Nickel-sirohydrochlorin a,c-diamide <=> 15,17(3)-Seco-F430-17(3)-acid. Reaction R11628: ATP + Nickel-sirohydrochlorin a,c-diamide + 3 Reduced acceptor + H2O <=> ADP + Orthophosphate + 15,17(3)-Seco-F430-17(3)-acid + 3 Acceptor [EC 6.3.3.7]. Catalysed by Ni-sirohydrochlorin a,c-diamide reductive cyclase subunit CfbC (cfbC, K21610); Ni-sirohydrochlorin a,c-diamide reductive cyclase subunit CfbD (cfbD, K21611).
Step 4: 15,17(3)-Seco-F430-17(3)-acid <=> Coenzyme F430. Reaction R11629: 15,17(3)-Seco-F430-17(3)-acid + ATP <=> Coenzyme F430 + ADP + Orthophosphate [EC 6.4.1.9]. Catalysed by coenzyme F430 synthetase (cfbE, K21612).

Lipoic acid biosynthesis, plants and bacteria, octanoyl-ACP => dihydrolipoyl-E2/H (module M00881):
Step 1: Octanoyl-[acp] <=> [Lipoyl-carrier protein E2]-N6-octanoyl-L-lysine. Reaction R12427: Octanoyl-[acp] + Lipoyl-carrier protein E2 <=> [Lipoyl-carrier protein E2]-N6-octanoyl-L-lysine + Acyl-carrier protein [EC 2.3.1.181]. Catalysed by lipoyl(octanoyl) transferase (lipB, K03801); lipoyltransferase 1 (LIPT1, K10105); lipoyl-AMP:Nepsilon-lysine lipoyltransferase / lipoyl(octanoyl) transferase (lipL2, lplA2, K23763).
Step 2: [Lipoyl-carrier protein E2]-N6-octanoyl-L-lysine <=> Enzyme N6-(dihydrolipoyl)lysine. Reaction R12423: [Lipoyl-carrier protein E2]-N6-octanoyl-L-lysine + [Fe-S] cluster scaffold protein carrying a [4Fe-4S]2+ cluster + 2 S-Adenosyl-L-methionine + 2 Reduced [2Fe-2S] ferredoxin + 8 H+ <=> Enzyme N6-(dihydrolipoyl)lysine + [Fe-S] cluster scaffold protein + 2 Hydrogen sulfide + 4 Fe2+ + 2 L-Methionine + 2 5'-Deoxyadenosine + 2 Oxidized [2Fe-2S] ferredoxin [EC 2.8.1.8]. Catalysed by lipoyl synthase (lipA, LIAS, K03644).
Step 3: From the substrate of step 1: Octanoyl-[acp] <=> [Glycine cleavage system H]-N6-octanoyl-L-lysine. Reaction R12428: Octanoyl-[acp] + Glycine cleavage system H <=> [Glycine cleavage system H]-N6-octanoyl-L-lysine + Acyl-carrier protein [EC 2.3.1.181]. Catalysed by lipoyl(octanoyl) transferase (lipB, K03801); lipoyl(octanoyl) transferase (lipM, K23734); lipoyl(octanoyl) transferase 2 (LIPT2, LIP2, K23735).
Step 4: [Glycine cleavage system H]-N6-octanoyl-L-lysine <=> Dihydrolipoylprotein. Reaction R12424: [Glycine cleavage system H]-N6-octanoyl-L-lysine + [Fe-S] cluster scaffold protein carrying a [4Fe-4S]2+ cluster + 2 S-Adenosyl-L-methionine + 2 Reduced [2Fe-2S] ferredoxin + 8 H+ <=> Dihydrolipoylprotein + [Fe-S] cluster scaffold protein + 2 Hydrogen sulfide + 4 Fe2+ + 2 L-Methionine + 2 5'-Deoxyadenosine + 2 Oxidized [2Fe-2S] ferredoxin [EC 2.8.1.8]. Catalysed by lipoyl synthase (lipA, LIAS, K03644).

UDP-GlcNAc biosynthesis, eukaryotes, Fru-6P => UDP-GlcNAc (module M00892):
Step 1: D-Fructose 6-phosphate <=> D-Glucosamine 6-phosphate. Reaction R00768 (glmS), as in step 1 of module M00995.
Step 2: D-Glucosamine 6-phosphate <=> N-Acetyl-D-glucosamine 6-phosphate. Reaction R02058: Acetyl-CoA + D-Glucosamine 6-phosphate <=> CoA + N-Acetyl-D-glucosamine 6-phosphate [EC 2.3.1.4]. Catalysed by glucosamine-phosphate N-acetyltransferase (GNPNAT1, GNA1, K00621).
Step 3: Reaction R08193: N-Acetyl-D-glucosamine 6-phosphate <=> N-Acetyl-alpha-D-glucosamine 1-phosphate [EC 5.4.2.3]. Catalysed by phosphoacetylglucosamine mutase (PGM3, K01836).
Step 4: N-Acetyl-alpha-D-glucosamine 1-phosphate <=> UDP-N-acetyl-alpha-D-glucosamine. Reaction R00416 (UAP1, glmU, UDP-N-acetylglucosamine diphosphorylase / glucose-1-phosphate thymidylyltransferase / UDP-N-acetylgalactosamine diphosphorylase / glucosamine-1-phosphate N-acetyltransferase / galactosamine-1-phosphate N-acetyltransferase), as in step 4 of module M00995.

UDP-L-FucNAc biosynthesis, UDP-GlcNAc => UDP-L-FucNAc (module M00923):
Step 1: UDP-N-acetyl-alpha-D-glucosamine <=> UDP-2-acetamido-2,6-dideoxy-beta-L-arabino-hexos-4-ulose. Reaction R09697 (pseB, elg1), as in step 1 of module M01008.
Step 2: Reaction R12553: UDP-2-acetamido-2,6-dideoxy-beta-L-arabino-hexos-4-ulose <=> UDP-2-acetamido-2,6-dideoxy-beta-L-lyxo-4-hexulose [EC 1.1.1.367, 1.1.1.-]. Catalysed by UDP-2-acetamido-2,6-beta-L-arabino-hexul-4-ose reductase (wbjC, K19068).
Step 3: UDP-2-acetamido-2,6-dideoxy-beta-L-lyxo-4-hexulose <=> UDP-2-acetamido-2,6-dideoxy-beta-L-talose. Reaction R12552: UDP-2-acetamido-2,6-dideoxy-beta-L-lyxo-4-hexulose + NADPH + H+ <=> UDP-2-acetamido-2,6-dideoxy-beta-L-talose + NADP+ [EC 1.1.1.367]. Catalysed by UDP-2-acetamido-2,6-beta-L-arabino-hexul-4-ose reductase (wbjC, K19068).
Step 4: Reaction R10676: UDP-2-acetamido-2,6-dideoxy-beta-L-talose <=> UDP-N-acetyl-beta-L-fucosamine [EC 5.1.3.28]. Catalysed by UDP-N-acetyl-L-fucosamine synthase (wbjD, K24258).

Hydroxyproline degradation, trans-4-hydroxy-L-proline => 2-oxoglutarate (module M00948):
Step 1: Reaction R03296: Hydroxyproline <=> cis-4-Hydroxy-D-proline [EC 5.1.1.8]. Catalysed by 4-hydroxyproline epimerase (lhpA, K12658).
Step 2: cis-4-Hydroxy-D-proline <=> 1-Pyrroline-4-hydroxy-2-carboxylate. Reaction R11428: cis-4-Hydroxy-D-proline + Acceptor <=> 1-Pyrroline-4-hydroxy-2-carboxylate + Reduced acceptor [EC 1.5.99.-]. Catalysed by D-hydroxyproline dehydrogenase (lhpB, K21060); D-hydroxyproline dehydrogenase subunit beta (lhpB, K21061); D-hydroxyproline dehydrogenase subunit alpha (lhpC, K22549); D-hydroxyproline dehydrogenase subunit gamma (lhpD, K22550).
Step 3: 1-Pyrroline-4-hydroxy-2-carboxylate <=> 2,5-Dioxopentanoate. Reaction R02280: 1-Pyrroline-4-hydroxy-2-carboxylate + H2O <=> 2,5-Dioxopentanoate + Ammonia [EC 3.5.4.22]. Catalysed by 1-pyrroline-4-hydroxy-2-carboxylate deaminase (lhpC, K21062).
Step 4: 2,5-Dioxopentanoate <=> 2-Oxoglutarate. Reaction R00264: 2,5-Dioxopentanoate + NADP+ + H2O <=> 2-Oxoglutarate + NADPH + H+ [EC 1.2.1.26, 1.2.1.3]. Catalysed by aldehyde dehydrogenase (NAD+) (ALDH, K00128); 2,5-dioxopentanoate dehydrogenase (aldH, K13877); 2,5-dioxopentanoate dehydrogenase (dopDH, K19588).

Proline metabolism (module M00972):
Step 1: L-Ornithine <=> L-Glutamate 5-semialdehyde. Reaction R00667: L-Ornithine + 2-Oxoglutarate <=> L-Glutamate 5-semialdehyde + L-Glutamate [EC 2.6.1.13]. Catalysed by ornithine--oxo-acid transaminase (rocD, OAT, K00819).
Step 2: L-Glutamate 5-semialdehyde <=> (S)-1-Pyrroline-5-carboxylate. Reaction R03314, as in step 3 of module M00015.
Step 3: (S)-1-Pyrroline-5-carboxylate <=> L-Proline. Reaction R01248: L-Proline + NAD+ <=> (S)-1-Pyrroline-5-carboxylate + NADH + H+ [EC 1.5.1.2]. Catalysed by pyrroline-5-carboxylate reductase (proC, K00286). Alternatively: Reaction R01251 (proC), as in step 4 of module M00015.
Step 4: L-Proline <=> (S)-1-Pyrroline-5-carboxylate. Reaction R01253: L-Proline + Quinone <=> (S)-1-Pyrroline-5-carboxylate + Hydroquinone [EC 1.5.5.2]. Catalysed by proline dehydrogenase (PRODH, fadM, K00318); RHH-type transcriptional regulator, proline utilization regulon repressor / proline dehydrogenase / delta 1-pyrroline-5-carboxylate dehydrogenase (putA, K13821).

Guanine ribonucleotide degradation, GMP => Urate (module M00959):
Step 1: GMP <=> Guanosine. Reaction R01227: GMP + H2O <=> Guanosine + Orthophosphate [EC 3.1.3.5, 3.1.3.-]. Catalysed by 5'-nucleotidase (K01081); 5'-nucleotidase (nagD, K02566); 5'/3'-nucleotidase (surE, K03787); 2',3'-cyclic-nucleotide 2'-phosphodiesterase / 3'-nucleotidase / 5'-nucleotidase (yfkN, K08693); 5'-nucleotidase / UDP-sugar diphosphatase (ushA, K11751); 5'-nucleotidase (NT5E, CD73, K19970); GMP/IMP 5'-nucleotidase (yrfG, K20881).
Step 2: Guanosine <=> Guanine. Reaction R02147 (punA, deoD, LACC1, ppnP, guanosine phosphorylase), as in step 2 of module M00968.
Step 3: Guanine <=> Xanthine. Reaction R01676: Guanine + H2O <=> Xanthine + Ammonia [EC 3.5.4.3]. Catalysed by guanine deaminase (guaD, GDA, K01487).
Step 4: Xanthine <=> Urate. Reaction R02103 (ygeS, XDH, yagR, yagS, ygeT, ygeU, xdhA, xdhB, yagT), as in step 7 of module M00958. Alternatively: Reaction R02107 (XDH), as in step 7 of module M00958.

Equol biosynthesis, daidzein => equol (module M00966):
Step 1: Daidzein <=> (R)-Dihydrodaidzein. Reaction R13054: Daidzein + NADPH + H+ <=> (R)-Dihydrodaidzein + NADP+ [EC 1.3.1.-]. Catalysed by daidzein reductase (dznr, K26069).
Step 2: Reaction R13055: (R)-Dihydrodaidzein <=> (S)-Dihydrodaidzein [EC 5.1.-.-]. Catalysed by dihydrodaizein racemase (ddrc, K26175).
Step 3: (S)-Dihydrodaidzein <=> (3S,4R)-Tetrahydrodaidzein. Reaction R13056: (S)-Dihydrodaidzein + NADPH + H+ <=> (3S,4R)-Tetrahydrodaidzein + NADP+ [EC 1.1.1.-]. Catalysed by dihydrodaidzein reductase (dhdr, K26070).
Step 4: Reaction R13057: (3S,4R)-Tetrahydrodaidzein <=> Equol. Catalysed by tetrahydrodaidzein reductase (thdr, K26071).

Chanoclavine aldehyde biosynthesis, tryptophan => chanoclavine-I aldehyde (module M00963):
Step 1: L-Tryptophan <=> 4-(3-Methylbut-2-enyl)-L-tryptophan. Reaction R01657: Dimethylallyl diphosphate + L-Tryptophan <=> Diphosphate + 4-(3-Methylbut-2-enyl)-L-tryptophan [EC 2.5.1.34]. Catalysed by tryptophan 4-dimethylallyltransferase (FGAPT2, K14130).
Step 2: 4-(3-Methylbut-2-enyl)-L-tryptophan <=> 4-Dimethylallyl-L-abrine. Reaction R10166: 4-(3-Methylbut-2-enyl)-L-tryptophan + S-Adenosyl-L-methionine <=> 4-Dimethylallyl-L-abrine + S-Adenosyl-L-homocysteine [EC 2.1.1.261]. Catalysed by 4-dimethylallyltryptophan N-methyltransferase (FGAMT, K18884).
Step 3: Reaction R12104: 4-Dimethylallyl-L-abrine <=> Chanoclavine-I.
Step 4: Chanoclavine-I <=> Chanoclavine-I aldehyde. Reaction R10128: Chanoclavine-I + NAD+ <=> Chanoclavine-I aldehyde + NADH + H+ [EC 1.1.1.332]. Catalysed by chanoclavine-I dehydrogenase (ChaDH, K17746).

Aerobactin biosynthesis, lysine => aerobactin (module M00918):
Step 1: L-Lysine <=> N6-Hydroxy-L-lysine. Reaction R00448: L-Lysine + Oxygen + NADPH + H+ <=> N6-Hydroxy-L-lysine + NADP+ + H2O [EC 1.14.13.59]. Catalysed by lysine N6-hydroxylase (iucD, K03897).
Step 2: N6-Hydroxy-L-lysine <=> N6-Acetyl-N6-hydroxy-L-lysine. Reaction R03168: Acetyl-CoA + N6-Hydroxy-L-lysine <=> CoA + N6-Acetyl-N6-hydroxy-L-lysine [EC 2.3.1.102]. Catalysed by acetyl CoA:N6-hydroxylysine acetyl transferase (iucB, K03896).
Step 3: N6-Acetyl-N6-hydroxy-L-lysine + Citrate <=> N2-Citryl-N6-acetyl-N6-hydroxy-L-lysine. Reaction R10090: Citrate + N6-Acetyl-N6-hydroxy-L-lysine + ATP <=> N2-Citryl-N6-acetyl-N6-hydroxy-L-lysine + AMP + Diphosphate [EC 6.3.2.38]. Catalysed by N2-citryl-N6-acetyl-N6-hydroxylysine synthase (iucA, K03894).
Step 4: N2-Citryl-N6-acetyl-N6-hydroxy-L-lysine <=> Aerobactin. Reaction R10091: N2-Citryl-N6-acetyl-N6-hydroxy-L-lysine + N6-Acetyl-N6-hydroxy-L-lysine + ATP <=> Aerobactin + AMP + Diphosphate [EC 6.3.2.39]. Catalysed by aerobactin synthase (iucC, K03895).

Ectoine degradation, ectoine => aspartate (module M00919):
Step 1: Ectoine <=> N(alpha)-Acetyl-L-2,4-diaminobutyrate. Reaction R09800: Ectoine + H2O <=> N(alpha)-Acetyl-L-2,4-diaminobutyrate [EC 3.5.4.44]. Catalysed by ectoine hydrolase (doeA, K15783).
Step 2: N(alpha)-Acetyl-L-2,4-diaminobutyrate <=> L-2,4-Diaminobutanoate. Reaction R09801: N(alpha)-Acetyl-L-2,4-diaminobutyrate + H2O <=> L-2,4-Diaminobutanoate + Acetate [EC 3.5.1.125]. Catalysed by N2-acetyl-L-2,4-diaminobutanoate deacetylase (doeB, K15784).
Step 3: L-2,4-Diaminobutanoate <=> L-Aspartate 4-semialdehyde. Reaction R06977 (ectB, doeD), as in step 3 of module M00033.
Step 4: L-Aspartate 4-semialdehyde <=> L-Aspartate. Reaction R09805: L-Aspartate 4-semialdehyde + NAD+ + H2O <=> L-Aspartate + NADH + H+ [EC 1.2.1.-]. Catalysed by aspartate-semialdehyde dehydrogenase (doeC, K15786).

Thiamine salvage pathway, HMP/HET => TMP (module M00899):
Step 1: 5-(2-Hydroxyethyl)-4-methylthiazole <=> 4-Methyl-5-(2-phosphooxyethyl)thiazole. Reaction R04448: ATP + 5-(2-Hydroxyethyl)-4-methylthiazole <=> ADP + 4-Methyl-5-(2-phosphooxyethyl)thiazole [EC 2.7.1.50]. Catalysed by hydroxyethylthiazole kinase (thiM, K00878); thiamine-phosphate diphosphorylase / hydroxyethylthiazole kinase (THI6, K14154).
Step 2: New starting compound: 4-Amino-5-hydroxymethyl-2-methylpyrimidine <=> 4-Amino-2-methyl-5-(phosphooxymethyl)pyrimidine. Reaction R03471: ATP + 4-Amino-5-hydroxymethyl-2-methylpyrimidine <=> ADP + 4-Amino-2-methyl-5-(phosphooxymethyl)pyrimidine [EC 2.7.1.49]. Catalysed by hydroxymethylpyrimidine/phosphomethylpyrimidine kinase / thiaminase (THI20, K00877); hydroxymethylpyrimidine/phosphomethylpyrimidine kinase (thiD, K00941); hydroxymethylpyrimidine kinase / phosphomethylpyrimidine kinase / thiamine-phosphate diphosphorylase (thiDE, K14153); hydroxymethylpyrimidine kinase / phosphomethylpyrimidine kinase / thiamine-phosphate diphosphorylase (thiDN, K21219).
Step 3: 4-Amino-2-methyl-5-(phosphooxymethyl)pyrimidine <=> 4-Amino-5-hydroxymethyl-2-methylpyrimidine diphosphate. Reaction R04509 (THI20, thiD, thiDE, thiDN), as in step 7 of module M00127.
Step 4: 4-Amino-5-hydroxymethyl-2-methylpyrimidine diphosphate + 4-Methyl-5-(2-phosphooxyethyl)thiazole <=> Thiamin monophosphate. Reaction R03223: 4-Amino-5-hydroxymethyl-2-methylpyrimidine diphosphate + 4-Methyl-5-(2-phosphooxyethyl)thiazole <=> Diphosphate + Thiamin monophosphate [EC 2.5.1.3]. Catalysed by thiamine-phosphate pyrophosphorylase (thiE, K00788); hydroxymethylpyrimidine kinase / phosphomethylpyrimidine kinase / thiamine-phosphate diphosphorylase (thiDE, K14153); thiamine-phosphate diphosphorylase / hydroxyethylthiazole kinase (THI6, K14154); hydroxymethylpyrimidine kinase / phosphomethylpyrimidine kinase / thiamine-phosphate diphosphorylase (thiDN, K21219); thiamine-phosphate diphosphorylase (thiN, K21220).

Melatonin biosynthesis, plants, tryptophan => serotonin => melatonin (module M00936):
Step 1: L-Tryptophan <=> Tryptamine. Reaction R00685 (DDC, PSID), as in step 1 of module M00962.
Step 2: Tryptamine <=> Serotonin. Reaction R12659: Tryptamine + [Reduced NADPH---hemoprotein reductase] + Oxygen <=> Serotonin + [Oxidized NADPH---hemoprotein reductase] + H2O [EC 1.14.14.186, 1.14.-.-]. Catalysed by tryptamine 5-hydroxylase (CYP71P1, K24541).
Step 3: Serotonin <=> N-Acetylserotonin. Reaction R02911 (AANAT, SNAT), as in step 3 of module M00037.
Step 4: N-Acetylserotonin <=> Melatonin. Reaction R03130 (ASMT, COMT), as in step 4 of module M00037.

Cyclooctatin biosynthesis, dimethylallyl-PP + isopentenyl-PP => cyclooctatin (module M00921):
Step 1: Isopentenyl diphosphate <=> Geranylgeranyl diphosphate. Reaction R01658: Dimethylallyl diphosphate + Isopentenyl diphosphate <=> Diphosphate + Geranyl diphosphate [EC 2.5.1.1]. Catalysed by farnesyl diphosphate synthase (FDPS, K00787); farnesyl diphosphate synthase (ispA, K00795); geranylgeranyl diphosphate synthase, type III (GGPS1, K00804); geranylgeranyl diphosphate synthase, type I (idsA, K13787); geranylgeranyl diphosphate synthase, type II (GGPS, K13789); geranyl diphosphate synthase (GPS, K14066). Then: Reaction R02003: Geranyl diphosphate + Isopentenyl diphosphate <=> Diphosphate + trans,trans-Farnesyl diphosphate [EC 2.5.1.10]. Catalysed by farnesyl diphosphate synthase (FDPS, K00787); farnesyl diphosphate synthase (ispA, K00795); geranylgeranyl diphosphate synthase, type III (GGPS1, K00804); geranylgeranyl diphosphate synthase, type I (idsA, K13787); geranylgeranyl diphosphate synthase, type II (GGPS, K13789). Then: Reaction R02061: trans,trans-Farnesyl diphosphate + Isopentenyl diphosphate <=> Diphosphate + Geranylgeranyl diphosphate [EC 2.5.1.29]. Catalysed by geranylgeranyl diphosphate synthase, type III (GGPS1, K00804); geranylgeranyl diphosphate synthase, type I (idsA, K13787); geranylgeranyl diphosphate synthase, type II (GGPS, K13789).
Step 2: Geranylgeranyl diphosphate <=> Cyclooctat-9-en-7-ol. Reaction R10763: Geranylgeranyl diphosphate + H2O <=> Cyclooctat-9-en-7-ol + Diphosphate [EC 4.2.3.146]. Catalysed by cyclooctat-9-en-7-ol synthase (cotB2, K18686).
Step 3: Cyclooctat-9-en-7-ol <=> Cyclooctat-9-ene-5,7-diol. Reaction R12177: Cyclooctat-9-en-7-ol + Reduced acceptor + Oxygen <=> Cyclooctat-9-ene-5,7-diol + Acceptor + H2O [EC 1.14.99.61]. Catalysed by cyclooctat-9-en-7-ol 5-monooxygenase (cotB3, K22997).
Step 4: Cyclooctat-9-ene-5,7-diol <=> Cyclooctatin. Reaction R12178: Cyclooctat-9-ene-5,7-diol + Reduced acceptor + Oxygen <=> Cyclooctatin + Acceptor + H2O [EC 1.14.99.62]. Catalysed by cyclooctatin synthase (cotB4, K22998).

Isoflavone biosynthesis, liquiritigenin/naringenin => daidzein/genistein (module M00941):
Step 1: Liquiritigenin <=> 2,7,4'-Trihydroxyisoflavanone. Reaction R07777: Liquiritigenin + Oxygen + [Reduced NADPH---hemoprotein reductase] <=> 2,7,4'-Trihydroxyisoflavanone + H2O + [Oxidized NADPH---hemoprotein reductase] [EC 1.14.14.87]. Catalysed by 2-hydroxyisoflavanone synthase (CYP93C, K13257).
Step 2: 2,7,4'-Trihydroxyisoflavanone <=> Daidzein. Reaction R07317: 2,7,4'-Trihydroxyisoflavanone <=> Daidzein + H2O [EC 4.2.1.105]. Catalysed by 2-hydroxyisoflavanone dehydratase (HIDH, K13258).
Step 3: New starting compound: Naringenin <=> 2-Hydroxy-2,3-dihydrogenistein. Reaction R07778: Naringenin + Oxygen + [Reduced NADPH---hemoprotein reductase] <=> 2-Hydroxy-2,3-dihydrogenistein + H2O + [Oxidized NADPH---hemoprotein reductase] [EC 1.14.14.87]. Catalysed by 2-hydroxyisoflavanone synthase (CYP93C, K13257).
Step 4: 2-Hydroxy-2,3-dihydrogenistein <=> Genistein. Reaction R06793: 2-Hydroxy-2,3-dihydrogenistein <=> Genistein + H2O [EC 4.2.1.105]. Catalysed by 2-hydroxyisoflavanone dehydratase (HIDH, K13258).

GDP-DDmanHep biosynthesis, sedoheptulose-7P => GDP-DDmanHep (module M01028):
Step 1: Reaction R09769: Sedoheptulose 7-phosphate <=> D-glycero-alpha-D-manno-Heptose 7-phosphate [EC 5.3.1.28]. Catalysed by D-sedoheptulose 7-phosphate isomerase (gmhA, lpcA, K03271).
Step 2: D-glycero-alpha-D-manno-Heptose 7-phosphate <=> D-glycero-alpha-D-manno-Heptose 1,7-bisphosphate. Reaction R09770: D-glycero-alpha-D-manno-Heptose 7-phosphate + ATP <=> D-glycero-alpha-D-manno-Heptose 1,7-bisphosphate + ADP [EC 2.7.1.168]. Catalysed by D-glycero-alpha-D-manno-heptose-7-phosphate kinase (hddA, K07031).
Step 3: D-glycero-alpha-D-manno-Heptose 1,7-bisphosphate <=> D-glycero-alpha-D-manno-Heptose 1-phosphate. Reaction R09771: D-glycero-alpha-D-manno-Heptose 1,7-bisphosphate + H2O <=> D-glycero-alpha-D-manno-Heptose 1-phosphate + Orthophosphate [EC 3.1.3.83]. Catalysed by D-glycero-D-manno-heptose 1,7-bisphosphate phosphatase (gmhB, K03273).
Step 4: D-glycero-alpha-D-manno-Heptose 1-phosphate <=> GDP-D-glycero-alpha-D-manno-heptose. Reaction R09772: D-glycero-alpha-D-manno-Heptose 1-phosphate + GTP <=> GDP-D-glycero-alpha-D-manno-heptose + Diphosphate [EC 2.7.7.71]. Catalysed by D-glycero-alpha-D-manno-heptose 1-phosphate guanylyltransferase (hddC, K15669).

CDP-Abe biosynthesis, Glc-1P => CDP-Abe (module M01030):
Step 1: D-Glucose 1-phosphate <=> CDP-glucose. Reaction R00956 (rfbF), as in step 1 of module M01029.
Step 2: CDP-glucose <=> CDP-4-dehydro-6-deoxy-D-glucose. Reaction R02426 (rfbG), as in step 2 of module M01029.
Step 3: CDP-4-dehydro-6-deoxy-D-glucose <=> CDP-4-dehydro-3,6-dideoxy-D-glucose. Reaction R03391 (ascD, ascC), as in step 3 of module M01029. Alternatively: Reaction R03392 (ascD, ascC), as in step 3 of module M01029.
Step 4: CDP-4-dehydro-3,6-dideoxy-D-glucose <=> CDP-abequose. Reaction R08711: CDP-4-dehydro-3,6-dideoxy-D-glucose + NADPH + H+ <=> CDP-abequose + NADP+ [EC 1.1.1.341, 4.2.1.-]. Catalysed by CDP-abequose synthase (rfbJ, K12455); CDP-abequose synthase (rfbJ, K19632).

UDP-GalNAcA biosynthesis, UDP-GlcNAc => UDP-GalNAcA (module M01036):
Step 1: UDP-N-acetyl-alpha-D-glucosamine <=> UDP-N-acetyl-2-amino-2-deoxy-D-glucuronate. Reaction R00421 (wbpO, wbpA, tviB), as in step 1 of module M01035.
Step 2: Reaction R08706: UDP-N-acetyl-2-amino-2-deoxy-D-glucuronate <=> UDP-N-acetyl-D-galactosaminuronic acid [EC 5.1.3.45, 5.1.3.-]. Catalysed by UDP-N-acetylglucosamine/UDP-N-acetyl-alpha-D-glucosaminouronate 4-epimerase (wbpP, K02473); UDP-N-acetyl-alpha-D-glucosaminouronate 4-epimerase (tviC, vipB, K22925).
Step 3: From the substrate of step 1: Reaction R00418: UDP-N-acetyl-alpha-D-glucosamine <=> UDP-N-acetyl-D-galactosamine [EC 5.1.3.2, 5.1.3.7]. Catalysed by UDP-N-acetylglucosamine/UDP-N-acetyl-alpha-D-glucosaminouronate 4-epimerase (wbpP, K02473).
Step 4: UDP-N-acetyl-D-galactosamine <=> UDP-N-acetyl-D-galactosaminuronic acid. Reaction R06894: UDP-N-acetyl-D-galactosamine + 2 NAD+ + H2O <=> UDP-N-acetyl-D-galactosaminuronic acid + 2 NADH + 2 H+ [EC 1.1.1.-]. Catalysed by UDP-N-acetyl-D-glucosamine/UDP-N-acetyl-D-galactosamine dehydrogenase (wbpO, K02474).

Lutein biosynthesis, plants, lycopene => lutein (module M01040):
Step 1: Reaction R06963: Lycopene <=> delta-Carotene [EC 5.5.1.18]. Catalysed by lycopene epsilon-cyclase (lcyE, crtL2, K06444).
Step 2: Reaction R06962: delta-Carotene <=> alpha-Carotene [EC 5.5.1.19]. Catalysed by lycopene beta-cyclase (lcyB, crtL1, K06443).
Step 3: alpha-Carotene <=> Zeinoxanthin. Reaction R07530: alpha-Carotene + 2 Reduced ferredoxin + H+ + Oxygen <=> Zeinoxanthin + 2 Oxidized ferredoxin + H2O [EC 1.14.15.24, 1.14.-.-]. Catalysed by beta-carotene 3-hydroxylase (crtZ, K15746); beta-ring hydroxylase (LUT5, CYP97A3, K15747).
Step 4: Zeinoxanthin <=> Lutein. Reaction R07531: Zeinoxanthin + [Reduced NADPH---hemoprotein reductase] + Oxygen <=> Lutein + [Oxidized NADPH---hemoprotein reductase] + H2O [EC 1.14.14.158]. Catalysed by carotenoid epsilon hydroxylase (LUT1, CYP97C1, K09837).

Dimethylsulfoniopropionate (DMSP) degradation, demethylation pathway, DMSP => methanethiol (module M00990):
Step 1: S,S-Dimethyl-beta-propiothetin <=> 3-(Methylthio)propanoate. Reaction R10333: S,S-Dimethyl-beta-propiothetin + Tetrahydrofolate <=> 3-(Methylthio)propanoate + 5-Methyltetrahydrofolate [EC 2.1.1.269]. Catalysed by dimethylsulfoniopropionate demethylase (dmdA, K17486).
Step 2: 3-(Methylthio)propanoate <=> 3-(Methylthio)propanoyl-CoA. Reaction R10820: ATP + 3-(Methylthio)propanoate + CoA <=> AMP + Diphosphate + 3-(Methylthio)propanoyl-CoA [EC 6.2.1.44]. Catalysed by 3-(methylthio)propionyl---CoA ligase (dmdB, K20034).
Step 3: 3-(Methylthio)propanoyl-CoA <=> 3-(Methylthio)acryloyl-CoA. Reaction R11130: 3-(Methylthio)propanoyl-CoA + Acceptor <=> 3-(Methylthio)acryloyl-CoA + Reduced acceptor [EC 1.3.99.41]. Catalysed by 3-(methylsulfanyl)propanoyl-CoA dehydrogenase (dmdC, K20035).
Step 4: 3-(Methylthio)acryloyl-CoA <=> Methanethiol + Acetaldehyde. Reaction R10936: 3-(Methylthio)acryloyl-CoA + 2 H2O <=> Acetaldehyde + Methanethiol + CoA + CO2 [EC 4.2.1.155]. Catalysed by (methylthio)acryloyl-CoA hydratase (dmdD, K20036).

GPI-anchor remodeling (module M00983):
Step 1: C22970 <=> C22971. Reaction R13398: C22970 + H2O <=> C22971 + Hexadecanoic acid [EC 3.-.-.-]. Catalysed by GPI inositol-deacylase (PGAP1, K05294).
Step 2: C22971 <=> C22963. Reaction R13399: C22971 + H2O <=> C22963 + Ethanolamine phosphate [EC 3.1.-.-]. Catalysed by ethanolamine phosphate phosphodiesterase (MPPE1, PGAP5, K23362).
Step 3: C22963 <=> C22964. Reaction R13394: C22963 + H2O <=> C22964 + Unsaturated fatty acid [EC 3.1.1.-]. Catalysed by post-GPI attachment to proteins factor 3 (PGAP3, PER1, K23553).
Step 4: C22964 <=> C22965. Reaction R13396: C22964 + Stearoyl-CoA <=> C22965 + CoA [EC 2.3.1.-]. Catalysed by post-GPI attachment to proteins factor 2 (PGAP2, K23552).

dTDP-6-deoxy-L-Tal biosynthesis, Glc-1P => dTDP-6-deoxy-L-Tal (module M01022):
Step 1: D-Glucose 1-phosphate <=> dTDP-glucose. Reaction R02328 (rfbA, UDP-N-acetylglucosamine diphosphorylase / glucose-1-phosphate thymidylyltransferase / UDP-N-acetylgalactosamine diphosphorylase / glucosamine-1-phosphate N-acetyltransferase / galactosamine-1-phosphate N-acetyltransferase), as in step 1 of module M01023.
Step 2: dTDP-glucose <=> dTDP-4-oxo-6-deoxy-D-glucose. Reaction R06513 (rfbB), as in step 2 of module M01023.
Step 3: dTDP-4-oxo-6-deoxy-D-glucose <=> dTDP-4-dehydro-beta-L-rhamnose. Reaction R06514 (rfbC, rfbCD), as in step 3 of module M00793.
Step 4: dTDP-4-dehydro-beta-L-rhamnose <=> dTDP-6-deoxy-beta-L-talose. Reaction R10190: dTDP-6-deoxy-beta-L-talose + NAD+ <=> dTDP-4-dehydro-beta-L-rhamnose + NADH + H+ [EC 1.1.1.339, 1.1.1.344]. Catalysed by dTDP-6-deoxy-L-talose 4-dehydrogenase (NAD+) (tll, K19180); dTDP-6-deoxy-L-talose 4-dehydrogenase [NAD(P)+] (tal, K19652). Alternatively: Reaction R02776: dTDP-6-deoxy-beta-L-talose + NADP+ <=> dTDP-4-dehydro-beta-L-rhamnose + NADPH + H+ [EC 1.1.1.134, 1.1.1.344]. Catalysed by dTDP-6-deoxy-L-talose 4-dehydrogenase [NAD(P)+] (tal, K19652).

Astaxanthin biosynthesis, beta-carotene => astaxanthin (module M01044):
Step 1: beta-Carotene <=> Echinenone. Reaction R05345: beta-Carotene + 2 Reduced acceptor + 2 Oxygen <=> Echinenone + 2 Acceptor + 3 H2O [EC 1.14.99.63]. Catalysed by beta-carotene/zeaxanthin 4-ketolase (crtW, BKT, K09836); beta-carotene 4-ketolase/3-hydroxylase (CRTS, ASY, K23037).
Step 2: Echinenone <=> Canthaxanthin. Reaction R07563: Echinenone + 2 Reduced acceptor + 2 Oxygen <=> Canthaxanthin + 2 Acceptor + 3 H2O [EC 1.14.99.63]. Catalysed by beta-carotene/zeaxanthin 4-ketolase (crtW, BKT, K09836); beta-carotene 4-ketolase/3-hydroxylase (CRTS, ASY, K23037).
Step 3: Canthaxanthin <=> Phoenicoxanthin. Reaction R07568: Canthaxanthin + 2 Reduced ferredoxin + H+ + Oxygen <=> Phoenicoxanthin + 2 Oxidized ferredoxin + H2O [EC 1.14.15.24]. Catalysed by beta-carotene 3-hydroxylase (crtZ, K15746); beta-carotene 4-ketolase/3-hydroxylase (CRTS, ASY, K23037).
Step 4: Phoenicoxanthin <=> Astaxanthin. Reaction R07572: Phoenicoxanthin + 2 Reduced ferredoxin + H+ + Oxygen <=> Astaxanthin + 2 Oxidized ferredoxin + H2O [EC 1.14.15.24]. Catalysed by beta-carotene 3-hydroxylase (crtZ, K15746); beta-carotene 4-ketolase/3-hydroxylase (CRTS, ASY, K23037).

UDP-MurNAc biosynthesis, anhMurNAc => UDP-MurNAc (module M00996):
Step 1: 1,6-Anhydro-N-acetyl-beta-muramate <=> N-Acetylmuramic acid 6-phosphate. Reaction R12755: ATP + 1,6-Anhydro-N-acetyl-beta-muramate + H2O <=> ADP + N-Acetylmuramic acid 6-phosphate [EC 2.7.1.170]. Catalysed by anhydro-N-acetylmuramic acid kinase (anmK, K09001).
Step 2: N-Acetylmuramic acid 6-phosphate <=> N-Acetylmuramate. Reaction R11785: N-Acetylmuramic acid 6-phosphate + H2O <=> N-Acetylmuramate + Orthophosphate [EC 3.1.3.105]. Catalysed by N-acetyl-D-muramate 6-phosphate phosphatase (mupP, K22292).
Step 3: N-Acetylmuramate <=> N-Acetylmuramic acid alpha-1-phosphate. Reaction R11024: N-Acetylmuramate + ATP <=> N-Acetylmuramic acid alpha-1-phosphate + ADP [EC 2.7.1.221]. Catalysed by N-acetylmuramate 1-kinase (amgK, K07102).
Step 4: N-Acetylmuramic acid alpha-1-phosphate <=> UDP-N-acetylmuramate. Reaction R11025: N-Acetylmuramic acid alpha-1-phosphate + UTP <=> UDP-N-acetylmuramate + Diphosphate [EC 2.7.7.99]. Catalysed by N-acetyl-alpha-D-muramate 1-phosphate uridylyltransferase (murU, K00992).

dTDP-D-Fucf biosynthesis, Glc-1P => dTDP-D-Fucf (module M01027):
Step 1: D-Glucose 1-phosphate <=> dTDP-glucose. Reaction R02328 (rfbA, UDP-N-acetylglucosamine diphosphorylase / glucose-1-phosphate thymidylyltransferase / UDP-N-acetylgalactosamine diphosphorylase / glucosamine-1-phosphate N-acetyltransferase / galactosamine-1-phosphate N-acetyltransferase), as in step 1 of module M01023.
Step 2: dTDP-glucose <=> dTDP-4-oxo-6-deoxy-D-glucose. Reaction R06513 (rfbB), as in step 2 of module M01023.
Step 3: dTDP-4-oxo-6-deoxy-D-glucose <=> dTDP-D-fucose. Reaction R05687: dTDP-D-fucose + NADP+ <=> dTDP-4-oxo-6-deoxy-D-glucose + NADPH + H+ [EC 1.1.1.266]. Catalysed by dTDP-4-dehydro-6-deoxyglucose reductase (fcd, K13306).
Step 4: Reaction R10536: dTDP-D-fucose <=> dTDP-alpha-D-fucofuranose [EC 5.4.99.59]. Catalysed by dTDP-fucopyranose mutase (fcf2, K20678).

Xanthophyll cycle (module M01046):
Step 1: Violaxanthin <=> Antheraxanthin. Reaction R07178: Violaxanthin + Ascorbate <=> Antheraxanthin + Dehydroascorbate + H2O [EC 1.23.5.1]. Catalysed by violaxanthin de-epoxidase (VDE, NPQ1, K09839).
Step 2: Antheraxanthin <=> Zeaxanthin. Reaction R07179: Antheraxanthin + Ascorbate <=> Zeaxanthin + Dehydroascorbate + H2O [EC 1.23.5.1]. Catalysed by violaxanthin de-epoxidase (VDE, NPQ1, K09839).
Step 3: Zeaxanthin <=> Antheraxanthin. Reaction R06946: Zeaxanthin + 2 Reduced ferredoxin + 2 H+ + Oxygen <=> Antheraxanthin + 2 Oxidized ferredoxin + H2O [EC 1.14.15.21]. Catalysed by zeaxanthin epoxidase (ZEP, ABA1, K09838).
Step 4: Antheraxanthin <=> Violaxanthin. Reaction R06947: Antheraxanthin + 2 Reduced ferredoxin + 2 H+ + Oxygen <=> Violaxanthin + 2 Oxidized ferredoxin + H2O [EC 1.14.15.21]. Catalysed by zeaxanthin epoxidase (ZEP, ABA1, K09838).

dTDP-D-Fuc4NAc biosynthesis, Glc-1P => dTDP-D-Fuc4NAc (module M01025):
Step 1: D-Glucose 1-phosphate <=> dTDP-glucose. Reaction R02328 (rfbA, UDP-N-acetylglucosamine diphosphorylase / glucose-1-phosphate thymidylyltransferase / UDP-N-acetylgalactosamine diphosphorylase / glucosamine-1-phosphate N-acetyltransferase / galactosamine-1-phosphate N-acetyltransferase), as in step 1 of module M01023.
Step 2: dTDP-glucose <=> dTDP-4-oxo-6-deoxy-D-glucose. Reaction R06513 (rfbB), as in step 2 of module M01023.
Step 3: dTDP-4-oxo-6-deoxy-D-glucose <=> dTDP-4-amino-4,6-dideoxy-D-galactose. Reaction R04438: dTDP-4-amino-4,6-dideoxy-D-galactose + 2-Oxoglutarate <=> dTDP-4-oxo-6-deoxy-D-glucose + L-Glutamate [EC 2.6.1.59]. Catalysed by dTDP-4-amino-4,6-dideoxygalactose transaminase (wecE, rffA, K02805).
Step 4: dTDP-4-amino-4,6-dideoxy-D-galactose <=> dTDP-4-acetamido-4,6-dideoxy-alpha-D-galactose. Reaction R10142: Acetyl-CoA + dTDP-4-amino-4,6-dideoxy-D-galactose <=> CoA + dTDP-4-acetamido-4,6-dideoxy-alpha-D-galactose [EC 2.3.1.210]. Catalysed by dTDP-4-amino-4,6-dideoxy-D-galactose acyltransferase (rffC, wecD, K16704).

Zeaxanthin biosynthesis, lycopene => beta-carotene => zeaxanthin (module M01045):
Step 1: Lycopene <=> gamma-Carotene. Reaction R05341 (lcyB, cruA, cruP, AL2, crtY), as in step 1 of module M01043.
Step 2: Reaction R03824: gamma-Carotene <=> beta-Carotene [EC 5.5.1.19]. Catalysed by lycopene beta-cyclase (lcyB, crtL1, K06443); lycopene cyclase CruA (cruA, K14605); lycopene cyclase CruP (cruP, K14606); 15-cis-phytoene synthase / lycopene beta-cyclase (AL2, K17841); lycopene beta-cyclase (crtY, K22502).
